Zbtb7c: innate immunity interactions
Curated in InnateDB. Organism: Mus musculus.

- Ncor1 and Hdac3 physically associate with Zbtb7c (physical association). anti bait coimmunoprecipitation, fibroblast, embryonic fibroblast cell line, PMID 22253232
- Zbtb7c physically associates with Trp53 (physical association; Trp53 DNA). anti bait coimmunoprecipitation, fibroblast, embryonic fibroblast cell line, PMID 22253232